Pathway figure: Working hypothesis
Paper: Obesity alters the gustatory perception of lipids in the mouse: plausible involvement of lingual CD36. Michael Chevrot, et al. J Lipid Res. 2013 Sep;54(9):2485-2494. PMC3735945, F6
Possible Homo sapiens genes, matched automatically to the figure's text: CD36, MEA1, MEN1

Caption: Working hypothesis. A: The following scenario might explain the relationship between lingual CD36 and preference for lipids in control animals. At the beginning of a meal, the LCFA/CD36 complex in the lipid rafts (1) activates the lipid-dependent signaling cascade in taste bud cells (2). This event is followed by a progressive endocytosis (3) and the degradation of CD36 by the ubiquitin/proteasome pathway (4). This downregulation is responsible for a gradual enhancement of the orosensory detection threshold of lipids, leading to a progressive decrease of the preference for fat during a meal. B: Obesity might impair this regulatory cascade by limiting the amount of CD36 in lipid rafts and thus, the subsequent signaling and degradation of CD36. In consequence, the CD36 levels in the plasma membrane and the related signaling cascade remain relatively stable during a meal in obese mice, as the lipid detection threshold and preference for fat, in contrast to what occurs in lean animals.
